delta7-avenasterol,ferrocytochrome b5:oxygen oxidoreductase 5,6-dehydrogenating
KEGG reaction R07486

Equation:
Delta7-Avenasterol + 2 Ferrocytochrome b5 + Oxygen + 2 H+ <=> 5-Dehydroavenasterol + 2 Ferricytochrome b5 + 2 H2O

Compounds:
  H2O (C00001, H2O)
  Oxygen (C00007, O2)
  H+ (C00080, H)
  Ferricytochrome b5 (C00996)
  Ferrocytochrome b5 (C00999)
  Delta7-Avenasterol (C15782, C29H48O)
  5-Dehydroavenasterol (C15783, C29H46O)

Substrate-product pairs:
  Delta7-Avenasterol / 5-Dehydroavenasterol (RC00904)

Pathways:
  Steroid biosynthesis (map00100)
  Metabolic pathways (map01100)
  Biosynthesis of secondary metabolites (map01110)

Modules:
  Phytosterol biosynthesis, squalene 2,3-epoxide => campesterol/sitosterol (M00917)

Enzymes:
  1.14.21.7 Transferred to (EC 1.14.19.20)

Orthologs:
  Delta7-sterol 5-desaturase (SC5DL, ERG3, K00227): human SC5D; budding yeast ERG3; Arabidopsis STE1, AT3G02590
